A microbial biotransformation rule
Aerobic Likelihood: Unlikely
EAWAG-BBD Reaction(s):
- Benzoyl-CoA (CC(C)(COP(O)(=O)OP(O)(=O)OCC1OC(C(O)C1OP(O)(O)=O)n1cnc2c(N)ncnc12)C(O)C(=O)NCCC(=O)NCCSC(=O)c1ccccc1) + 2ATP + 2H2O + reduced ferridoxin => Cyclohex-1,5-diene-1-carboxyl-CoA (CC(C)(COP(O)(=O)OP(O)(=O)OCC1OC(C(O)C1OP(O)(O)=O)n1cnc2c(N)ncnc12)C(O)C(=O)NCCC(=O)NCCSC(=O)C1=CCCC=C1) + 2ADP + 2Pi + oxidized ferridoxin; catalysed by benzoyl-CoA reductase (EC 1.3.7.8); reference: Boll M, Fuchs G. Eur J Biochem (1995) 234(3): 921-33.
Comments:
CoA ligation to the carboxy group occurs prior to aromatic ring reduction but is bypassed in this rule for simplification.
Enzymes whose known reactions match this rule in silico (enviLink): benzoyl-CoA reductase (EC 1.3.7.8).

Rule bt0192: Benzoyl-CoA derivative -> Cyclohex-1,5-diene-1-carboxy-CoA derivative.